Organism: Homo sapiens
EC: 3.3.2.9

Reactions catalysed
Carbamazepine-10,11-epoxide + Water => 10,11-Dihydroxycarbamazepine
Phenytoin arene-oxide + Water => Phenytoin dihydrodiol

Function
Biotransformation enzyme that catalyzes the hydrolysis of arene and aliphatic epoxides to less reactive and more water soluble dihydrodiols by the trans addition of water.

Enzyme or complex: Epoxide hydrolase 1 (EPHX1, UniProt P07099)